Category: HAD-like hydrolase
Organism: Homo sapiens
Source: UniProt family, family

Members (6):
HDHD2, HDHD3, HDHD5, LHPP, MDP1, PDXP